Pathway figure: MTOR-mediated T cell activation and lineage specification
Paper: mTOR activation is a biomarker and a central pathway to autoimmune disorders, cancer, obesity, and aging. Andras Perl. Ann N Y Acad Sci. ;1346(1):33-44. PMC4480196, F1
Text mining of the figure suggests these Homo sapiens genes: CD4, FOXP3, TSC2, TSC1, RHEB, GAPDH

Caption: Schematic diagram of mTOR-mediated T cell activation and lineage specification. mTOR is a sensor of metabolic stress and integrator of environmental cues. Activation of mTOR complex 1 (mTORC1) is triggered by oxidative stress, sufficiency of amino acids, and growth factors, which, in turn, promote proinflammatory skewing of T cell development. Mitochondrial oxidative stress and activation of mTORC1 inhibit the expression of FoxP3 and contract Treg cells., Downstream of mTORC1,, HIF1α-dependent activation of glycolytic enzymes drives the proinflammatory metabolic changes, stimulating the expression of RORγt and the expansion of TH17 cells.,, This is consistent on the reliance of TH17 and Treg cells on glycolysis and mitochondrial metabolism, respectively.
